Hydr1, alpha/beta hydrolase 1 (Drosophila melanogaster)

Lipid-related gene in the LIPID MAPS Proteome Database (LMP008811). Gene ID 35930. UniProt A1Z7Q7, E2QCN3.

Synonyms: CG8058; Dm.HYDR1; Dmel\CG8058
Map Location: 45A11-45A11
GO function: lipase activity (ISA)
GO process: lipid metabolic process (ISA)
Domains: Alpha/Beta hydrolase fold; Uncharacterised protein family UPF0017, hydrolase-like, conserved site